Pathway: Carbohydrate biosynthesis
Organism: Pyricularia oryzae (Rice blast fungus) (Magnaporthe oryzae)

Class: Carbohydrate biosynthesis

Member: Bifunctional UDP-4-keto-6-deoxyglucose-3,5-epimerase/-4-reductase, gene PoMZ_10221, UniProt F8U970, EC 1.1.1.-, 5.1.3.-
  UDP-4-dehydro-6-deoxy-alpha-D-glucose => UDP-4-dehydro-beta-L-rhamnose [RHEA:56888] PMID:22102281
  UDP-4-dehydro-beta-L-rhamnose + NADPH + H(+) => UDP-beta-L-rhamnose + NADP(+) [RHEA:56892] PMID:22102281
  Function: Bifunctional epimerase and oxidoreductase involved in rhamnose-containing glycan biosynthesis (PubMed:22102281). Rhamnose-containing glycans are involved in processes that affect host-pathogen interactions, including adhesion, recognition, virulence and biofilm formation (PubMed:22102281). Catalyzes the epimerization of the C3' and C5' positions of UDP-4-dehydro-6-deoxy-D-glucose to form UDP-4-keto-beta-L-rhamnose and the reduction of UDP-4-keto-beta-L-rhamnose to yield UDP-beta-L-rhamnose (PubMed:22102281).
  Evidence for the pathway: experimental (PMID:22102281)
Member: UDP-D-glucose 4,6-dehydratase, gene UG46DH, UniProt F8U969, EC 4.2.1.76
  UDP-alpha-D-glucose => UDP-4-dehydro-6-deoxy-alpha-D-glucose + H2O [RHEA:21500] PMID:22102281
  Cofactors: NAD(+)
  Evidence for the pathway: experimental (PMID:22102281)
